A biosynthetic gene cluster
Organism: Streptomyces thioluteus (NCBI taxon 66431)
Biosynthetic class: PKS, Type I
Locus: AJ575648.1. Evidence linking the locus to the compound: Knock-out studies; Enzymatic assays; Heterologous expression
Annotation: completeness complete, quality questionable.

Genes, in cluster order
aurD (CAE02599.1; 271 aa, + strand): AurD protein. predicted role: regulatory
aurE (CAE02600.1; 505 aa, - strand): p-nitrobenzoate CoA ligase. role: precursor biosynthesis (shown by knock-out; other in vivo study); domain order AMP-binding
aurF (CAE02601.1; 336 aa, + strand): p-aminobenzoate N-oxygenase. role: precursor biosynthesis (shown by knock-out; heterologous expression; other in vivo study; activity assay); domains AurF
aurA (CAE02602.1; 1906 aa, + strand): polyketide synthase type I. predicted role: biosynthetic; domain order PKS_PP - PKS_KS(Modular-KS) - PKS_AT - PKS_DH - PKS_KR - PKS_PP
aurG (CAE02603.1; 695 aa, + strand): PABA synthase. predicted role: biosynthetic, additional
aurH (CAE02604.1; 406 aa, + strand): bifunctional cytochrome P450 monooxygenase. role: tailoring (shown by knock-out; heterologous expression; other in vivo study; activity assay); domains p450
aurB (CAE02605.1; 2164 aa, + strand): polyketide synthase type I. predicted role: biosynthetic; domain order PKS_Docking_Nterm - PKS_KS(Modular-KS) - PKS_AT - PKS_DH - PKS_ER - PKS_KR - PKS_PP - PKS_Docking_Cterm
aurC (CAE02606.1; 2201 aa, + strand): polyketide synthase type I. predicted role: biosynthetic; domain order PKS_Docking_Nterm - PKS_KS(Modular-KS) - PKS_AT - ACP - PKS_KS(Modular-KS) - ACP - Thioesterase
aurI (CAE02607.1; 230 aa, + strand): O-methyl transferase. role: tailoring (shown by knock-out; other in vivo study)

Assembly line
Module 1 on aurA (PKS modular): ketosynthase - acyltransferase - ketoreductase (stereochemistry A) - dehydratase - ACP. iterative
Module 2 on aurB (PKS modular): ketosynthase - acyltransferase - ketoreductase (stereochemistry A) - dehydratase - enoylreductase - ACP
Module 3 on aurC (PKS modular): ketosynthase - acyltransferase - ACP
Module 4 on aurC (PKS trans at): ketosynthase - ACP

References: PMID 13174453, PMID 770405, PMID 11079808, PMID 14700630, PMID 15038705, PMID 15612710, PMID 15645471, PMID 15812854, PMID 16292785, PMID 17718517, PMID 17763486, PMID 17765264, PMID 18458342, PMID 20798054, PMID 21280577, PMID 21678538, PMID 22799266, PMID 23606628, PMID 24402879, PMID 24973817, PMID 20662518

This cluster makes aureothin (MIBiG BGC0000024).

Compounds
aureothin: C22H23NO6, 397.1525 Da; SMILES CC1=C(OC(=C(C1=O)C)OC)[C@H]2CC/C(=C/C(=C/C3=CC=C(C=C3)[N+](=O)[O-])/C)/O2; bioactivity: antibacterial, antifungal, antiprotozoal, cytotoxic, insecticidal; database ids pubchem:6436188, chemspider:5029106